Recombinant humanized type III collagen improves ovarian function via ITGA2-mediated mitochondrial function restoration in granulosa cells and extracellular matrix remodeling
Recombinant humanized type III collagen improves ovarian function via ITGA2-mediated mitochondrial function restoration in granulosa cells and extracellular matrix remodeling. Quan Wei, et al. Regen Biomater. 2026;13(NA). PMC13200061, F9

Schematic illustration showing that rhCol III restored ovarian function in aging rats and enhanced mitochondrial function in senescent GCs via the ITGA2-PI3K/akt signal pathway

Candidate Homo sapiens genes, from OCR of the figure and alias matching: ITGA2, PIK3CA, PIK3CB, PIK3CD, PIK3CG, PIK3R3, PIK3R4, PIK3R5, PIK3R6, PIK3R1, PIK3R2, AKT1, AKT2, AKT3, GC, COL6A1, COL6A2, COL6A3, COL6A5, COL6A6, COL7A1, COL8A1, COL8A2, COL9A1, COL9A2, COL9A3, COL10A1, COL11A1, COL11A2, COL12A1, COL13A1, COL14A1, COL15A1, COL16A1, COL17A1, COL18A1, COL19A1, COL20A1, COL21A1, COL22A1, COL23A1, COL24A1, COL25A1, COL26A1, COL27A1, COL28A1, COL1A1, COL1A2, COL4A1, COL4A2, COL4A3, COL4A4, COL4A5, COL4A6, COL5A1, COL5A2, COL5A3
